Pathway figure: Central Role of 5,10-Methylene-THF in DNA Synthesis, Methylation, and Homocysteine Regulation; One-Carbon Metabolism Pathway
Paper: Targeting vascular dementia: Molecular docking and dynamics of natural ligands against neuroprotective proteins. Zhizhong Wang, et al. PLoS One. 2025;20(10). PMC12488027, F4
